MNXR183260: reaction in the MetaNetX namespace

Reaction: UDP (MNXM1102128) + (Gal)1(GlcNAc)1(LFuc)1(Ser/Thr)1 (MNXM173995) = UDP-alpha-D-galactose (MNXM1104754) + (GlcNAc)1(LFuc)1(Ser/Thr)1 (MNXM174067)
Not balanced or not checked.
Compounds:
- UDP (MNXM1102128; chebi:58223), C9H11N2O12P2, charge -3, SMILES O=C1C=CN([C@@H]2O[C@H](COP(=O)([O-])OP(=O)([O-])[O-])[C@@H](O)[C@H]2O)C(=O)N1
- (Gal)1(GlcNAc)1(LFuc)1(Ser/Thr)1 (MNXM173995; seedM:cpd21740)
- UDP-alpha-D-galactose (MNXM1104754; chebi:66914), C15H22N2O17P2, charge -2, SMILES O=C1C=CN([C@@H]2O[C@H](COP(=O)([O-])OP(=O)([O-])O[C@H]3O[C@H](CO)[C@H](O)[C@H](O)[C@H]3O)[C@@H](O)[C@H]2O)C(=O)N1
- (GlcNAc)1(LFuc)1(Ser/Thr)1 (MNXM174067; seedM:cpd21739)

The same reaction in each source database:
- ModelSEED rxn39940: UDP-galactose + (GlcNAc)1(LFuc)1(Ser/Thr)1 = UDP + (Gal)1(GlcNAc)1(LFuc)1(Ser/Thr)1
